Pathway figure: Proposed model of the signaling pathway by which SubAB induced novel LCN2 translation and host cell apoptosis
Paper: Subtilase cytotoxin induces a novel form of Lipocalin 2, which promotes Shiga-toxigenic Escherichia coli survival. Kinnosuke Yahiro, et al. Sci Rep. 2020;10:18943. PMC7609767, Figure 8
Text mining of the figure suggests these Homo sapiens genes: LCN2, STX2, HSPA5, EIF2AK3, CEBPB, DDIT3, CEBPG

Caption: Proposed model of the signaling pathway by which SubAB induced novel LCN2 translation and host cell apoptosis. This figure is described in “”.
